pathway: Fatty acid degradation

ModelSEED model template for human. Each reaction is followed by the functional roles that bring it into a model.

Acetyl-CoA + Butyryl-CoA <=> CoA + 3-Oxohexanoyl-CoA (rxn00874; conditional)
  requires: 3-ketoacyl-CoA thiolase [isoleucine degradation] (EC 2.3.1.16) OR 3-ketoacyl-CoA thiolase (EC 2.3.1.16) OR Acetyl-CoA acetyltransferase (EC 2.3.1.9)
NAD + (S)-Hydroxyhexanoyl-CoA <=> NADH + H+ + 3-Oxohexanoyl-CoA (rxn03249; conditional)
  requires: (Enoyl-CoA hydratase [isoleucine degradation] (EC 4.2.1.17) AND 3-hydroxyacyl-CoA dehydrogenase (EC 1.1.1.35)) OR long-chain-3-hydroxyacyl-CoA dehydrogenase (EC 1.1.1.211) OR 3-hydroxyacyl-CoA dehydrogenase (EC 1.1.1.35)
NAD + Hexadecanol <=> NADH + H+ + Hexadecanal (rxn01781; conditional)
  requires: hexadecanol dehydrogenase (EC 1.1.1.164) OR long-chain-alcohol dehydrogenase (EC 1.1.1.192)
H2O + NAD + Hexadecanal <=> NADH + 2 H+ + Palmitate (rxn01247; conditional)
ATP + CoA + Palmitate => PPi + AMP + Palmitoyl-CoA (rxn00947; conditional)
  requires: Long-chain-fatty-acid--CoA ligase (EC 6.2.1.3) OR Acetoacetyl-CoA synthetase [leucine] (EC 6.2.1.16)
Palmitoyl-CoA + Carnitine <=> CoA + L-Palmitoylcarnitine (rxn01409; conditional)
FAD + H+ + Glutaryl-CoA <=> CO2 + Crotonyl-CoA + FADH2 (rxn01802; conditional)
  requires: glutaryl-CoA dehydrogenase (EC 1.3.99.7)
(S)-3-Hydroxydodecanoyl-CoA <=> H2O + (2E)-Dodecenoyl-CoA (rxn02911; conditional)
  requires: Enoyl-CoA hydratase (EC 4.2.1.17)
FAD + Lauroyl-CoA <=> FADH2 + (2E)-Dodecenoyl-CoA (rxn02720; conditional)
Acetyl-CoA + Lauroyl-CoA <=> CoA + 3-Oxotetradecanoyl-CoA (rxn06510; conditional)
  requires: 3-ketoacyl-CoA thiolase [isoleucine degradation] (EC 2.3.1.16) OR 3-ketoacyl-CoA thiolase (EC 2.3.1.16)
NAD + (S)-3-Hydroxytetradecanoyl-CoA <=> NADH + H+ + 3-Oxotetradecanoyl-CoA (rxn06777; conditional)
  requires: (Enoyl-CoA hydratase [isoleucine degradation] (EC 4.2.1.17) AND 3-hydroxyacyl-CoA dehydrogenase (EC 1.1.1.35)) OR long-chain-3-hydroxyacyl-CoA dehydrogenase (EC 1.1.1.211) OR 3-hydroxyacyl-CoA dehydrogenase (EC 1.1.1.35)
NAD + (S)-3-Hydroxyhexadecanoyl-CoA <=> NADH + H+ + 3-Oxopalmitoyl-CoA (rxn03239; conditional)
  requires: (Enoyl-CoA hydratase [isoleucine degradation] (EC 4.2.1.17) AND 3-hydroxyacyl-CoA dehydrogenase (EC 1.1.1.35)) OR long-chain-3-hydroxyacyl-CoA dehydrogenase (EC 1.1.1.211) OR 3-hydroxyacyl-CoA dehydrogenase (EC 1.1.1.35)
Acetyl-CoA + Myristoyl-CoA <=> CoA + 3-Oxopalmitoyl-CoA (rxn02804; conditional)
  requires: 3-ketoacyl-CoA thiolase [isoleucine degradation] (EC 2.3.1.16) OR 3-ketoacyl-CoA thiolase (EC 2.3.1.16)
(S)-3-Hydroxyhexadecanoyl-CoA <=> H2O + (2E)-Hexadecenoyl-CoA (rxn03240; conditional)
  requires: Enoyl-CoA hydratase (EC 4.2.1.17)
FAD + Palmitoyl-CoA <=> FADH2 + (2E)-Hexadecenoyl-CoA (rxn00946; conditional)
(S)-3-Hydroxytetradecanoyl-CoA <=> H2O + (2E)-Tetradecenoyl-CoA (rxn03241; conditional)
  requires: Enoyl-CoA hydratase (EC 4.2.1.17)
FAD + Myristoyl-CoA <=> FADH2 + (2E)-Tetradecenoyl-CoA (rxn02803; conditional)
NAD + (S)-3-Hydroxydodecanoyl-CoA <=> NADH + H+ + 3-Oxododecanoyl-CoA (rxn03242; conditional)
  requires: (Enoyl-CoA hydratase [isoleucine degradation] (EC 4.2.1.17) AND 3-hydroxyacyl-CoA dehydrogenase (EC 1.1.1.35)) OR long-chain-3-hydroxyacyl-CoA dehydrogenase (EC 1.1.1.211) OR 3-hydroxyacyl-CoA dehydrogenase (EC 1.1.1.35)
Acetyl-CoA + Decanoyl-CoA <=> CoA + 3-Oxododecanoyl-CoA (rxn03243; conditional)
  requires: 3-ketoacyl-CoA thiolase [isoleucine degradation] (EC 2.3.1.16) OR 3-ketoacyl-CoA thiolase (EC 2.3.1.16)
NAD + (S)-Hydroxydecanoyl-CoA <=> NADH + H+ + 3-Oxodecanoyl-CoA (rxn03244; conditional)
  requires: (Enoyl-CoA hydratase [isoleucine degradation] (EC 4.2.1.17) AND 3-hydroxyacyl-CoA dehydrogenase (EC 1.1.1.35)) OR long-chain-3-hydroxyacyl-CoA dehydrogenase (EC 1.1.1.211) OR 3-hydroxyacyl-CoA dehydrogenase (EC 1.1.1.35)
Acetyl-CoA + Octanoyl-CoA <=> CoA + 3-Oxodecanoyl-CoA (rxn02680; conditional)
  requires: 3-ketoacyl-CoA thiolase [isoleucine degradation] (EC 2.3.1.16) OR 3-ketoacyl-CoA thiolase (EC 2.3.1.16)
(S)-Hydroxydecanoyl-CoA <=> H2O + (2E)-Decenoyl-CoA (rxn03245; conditional)
  requires: Enoyl-CoA hydratase (EC 4.2.1.17)
FAD + Decanoyl-CoA <=> FADH2 + (2E)-Decenoyl-CoA (rxn03253; conditional)
NAD + (S)-Hydroxyoctanoyl-CoA <=> NADH + H+ + 3-Oxooctanoyl-CoA (rxn03246; conditional)
  requires: (Enoyl-CoA hydratase [isoleucine degradation] (EC 4.2.1.17) AND 3-hydroxyacyl-CoA dehydrogenase (EC 1.1.1.35)) OR long-chain-3-hydroxyacyl-CoA dehydrogenase (EC 1.1.1.211) OR 3-hydroxyacyl-CoA dehydrogenase (EC 1.1.1.35)
Acetyl-CoA + Hexanoyl-CoA <=> CoA + 3-Oxooctanoyl-CoA (rxn03248; conditional)
  requires: 3-ketoacyl-CoA thiolase [isoleucine degradation] (EC 2.3.1.16) OR 3-ketoacyl-CoA thiolase (EC 2.3.1.16)
(S)-Hydroxyoctanoyl-CoA <=> H2O + (2E)-Octenoyl-CoA (rxn03247; conditional)
  requires: Enoyl-CoA hydratase (EC 4.2.1.17)
FAD + Octanoyl-CoA <=> FADH2 + (2E)-Octenoyl-CoA (rxn02679; conditional)
(S)-Hydroxyhexanoyl-CoA <=> H2O + (2E)-Hexenoyl-CoA (rxn03250; conditional)
FAD + Hexanoyl-CoA <=> FADH2 + (2E)-Hexenoyl-CoA (rxn03251; conditional)
cis,cis-3,6-Dodecadienoyl-CoA <=> trans,cis-Lauro-2,6-dienoyl-CoA (rxn03254; conditional)
  requires: dodecenoyl-CoA isomerase (EC 5.3.3.8)
NAD + 1-Alcohol <=> NADH + H+ + RCHO (rxn05871; conditional)
  requires: alcohol dehydrogenase (EC 1.1.1.1) OR alcohol dehydrogenase [NAD(P)+] (EC 1.1.1.71)
H2O + NAD + RCHO <=> NADH + H+ + Fatty acid (rxn15053; gapfilling)
H2O + A + RCHO <=> AH2 + Fatty acid (rxn15054; gapfilling)